Organism: Homo sapiens

Complexes listed under this subunit:
1. [this subunit], NLN [PDB; PDB:8vjx]
2. [this subunit] x2, KLKB1 x2 [PDB; PDB:7qox]
3. [this subunit] x2, F11 x2 [PDB; PDB:5i25, PDB:7qot]
4. [this subunit] [Guide2Pharma; PMID 10422787, 9313952, 9111052, 9203620, 8302267]

Subunit: KNG1